Regulator: LRRC4 (leucine rich repeat containing 4)
Species: Homo sapiens
Database: CollecTRI2
Regulator class: other regulator or complex
Content: signed links from curated resources and from text mining of abstracts (ExTRI2); counts in brackets are statements of an increase or a decrease

Activated targets (2):
- CDKN1A (cyclin dependent kinase inhibitor 1A): SIGNOR (2 up, 0 down); PMID 25526788
- CDKN1B (cyclin dependent kinase inhibitor 1B): SIGNOR (2 up, 0 down); PMID 25526788

Repressed targets (4):
- CCND1 (cyclin D1): SIGNOR (0 up, 3 down); PMID 25526788
- CCNE1 (cyclin E1): SIGNOR (0 up, 3 down); PMID 25526788
- CDK2 (cyclin dependent kinase 2): SIGNOR (0 up, 3 down); PMID 25526788
- CDK4 (cyclin dependent kinase 4): SIGNOR (0 up, 3 down); PMID 25526788
